Listeria monocytogenes 10403S: enzymatic reactions outside pathways, EC 3.2

Source: 10403s_RastCyc

Reactions:
- a β-D glucoside + H2O <=> a non glucosylated D-glucose acceptor + β-D-glucose (EC 3.2.1.21; 3.2.1.21-RXN)
   enzyme: Beta-glucosidase, encoded by LMRG_02568
- a 1,4-α-D-glucan + H2O <=> a 1,4-α-D-glucan + α-D-glucose (EC 3.2.1.20; MALTODEXGLUCOSID-RXN)
   enzyme: Alpha-glucosidase (EC 3.2.1.20), encoded by LMRG_02748
- α-maltose + H2O <=> 2 α-D-glucose (EC 3.2.1.20; RXN-2141)
   enzyme: Alpha-glucosidase (EC 3.2.1.20), encoded by LMRG_02748
- salicin-6-phosphate + H2O <=> β-D-glucose 6-phosphate + salicyl alcohol (EC 3.2.1.86; RXN0-5297)
   enzyme: FIG001882: 6-phospho-beta-glucosidase (EC 3.2.1.86), encoded by LMRG_01924, LMRG_00012, LMRG_00427, LMRG_02017, LMRG_00202
   enzyme: Beta-glucosidase (EC 3.2.1.21); 6-phospho-beta-glucosidase (EC 3.2.1.86), encoded by LMRG_02648, LMRG_01934, LMRG_02605
   enzyme: 6-phospho-Beta-glucosidase, encoded by LMRG_00064
   enzyme: 6-phospho-beta-glucosidase (EC 3.2.1.86), encoded by bglH (LMRG_02447)
- a peptidoglycan + H2O <=> a peptidoglycan with cleaved N-acetyl-glucosamine + N-acetyl-D-glucosamine (EC 3.2.1.17; 3.2.1.17-RXN)
   enzyme: Muramidase A, encoded by murA (LMRG_02238)
- methyl β-D-glucoside 6-phosphate + H2O => β-D-glucose 6-phosphate + methanol (EC 3.2.1.86; RXN0-6994)
   enzyme: 6-phospho-Beta-glucosidase, encoded by LMRG_00064
- H2O + O-[-2-acetamido-3-O-(D-1-carboxyethyl)-2-deoxy-beta-D-glucopyranosyl]-2-deoxy-D-glucose <=> N-acetylmuramate + N-acetyl-D-glucosamine (EC 3.2.1.92; 3.2.1.92-RXN; location: extracellular space)
   enzyme: Peptidoglycan N-acetylmuramidase, encoded by murA (LMRG_02238)
- a glycopeptide-D-mannosyl-N4-(N-acetyl-D-glucosaminyl)2-asparagine + H2O <=> N-acetyl-D-glucosamine-asparagine + a glycopeptide-D-mannosyl-N4-N-acetyl-D-glucosamine (EC 3.2.1.96; 3.2.1.96-RXN)
   enzyme: N-acetylglucosaminidase, encoded by aut (LMRG_00538); evidence: experimental, PMID 19210622
- pullulan + H2O <=> panose (EC 3.2.1.135; 3.2.1.135-RXN)
   enzyme: Neopullulanase (EC 3.2.1.135), encoded by LMRG_01280
- reaction without a stored equation (EC 3.2.2.20; 3.2.2.20-RXN)
   enzyme: DNA-3-methyladenine glycosylase (EC 3.2.2.20), encoded by LMRG_01327
- lotaustralin + H2O <=> (2R)-2-hydroxy-2-methylbutanenitrile + β-D-glucose (EC 3.2.1.21; RXN-9674)
   enzyme: Beta-glucosidase, encoded by LMRG_02568
- isomaltose + H2O <=> α-D-glucose + D-glucose (EC 3.2.1.10; 3.2.1.10-RXN)
   enzyme: Oligo-1,6-glucosidase (EC 3.2.1.10), encoded by LMRG_02970
- 6-phospho-β-D-glucosyl-(1,4)-D-glucose + H2O <=> β-D-glucose + β-D-glucose 6-phosphate (EC 3.2.1.86; 6-PHOSPHO-BETA-GLUCOSIDASE-RXN)
   enzyme: FIG001882: 6-phospho-beta-glucosidase (EC 3.2.1.86), encoded by LMRG_01924, LMRG_02017, LMRG_00012, LMRG_00202, LMRG_00427
   enzyme: Beta-glucosidase (EC 3.2.1.21); 6-phospho-beta-glucosidase (EC 3.2.1.86), encoded by LMRG_01934, LMRG_02605, LMRG_02648
   enzyme: 6-phospho-beta-glucosidase (EC 3.2.1.86), encoded by bglH (LMRG_02447)
   enzyme: 6-phospho-Beta-glucosidase, encoded by LMRG_00064
- linamarin + H2O <=> acetone cyanohydrin + β-D-glucose (EC 3.2.1.21; RXN-5341)
   enzyme: Beta-glucosidase, encoded by LMRG_02568
- arbutin-6-phosphate + H2O <=> β-D-glucose 6-phosphate + benzene-1,4-diol (EC 3.2.1.86; RXN0-5295)
   enzyme: FIG001882: 6-phospho-beta-glucosidase (EC 3.2.1.86), encoded by LMRG_00012, LMRG_01924, LMRG_02017, LMRG_00202, LMRG_00427
   enzyme: Beta-glucosidase (EC 3.2.1.21); 6-phospho-beta-glucosidase (EC 3.2.1.86), encoded by LMRG_02605, LMRG_02648, LMRG_01934
   enzyme: 6-phospho-Beta-glucosidase, encoded by LMRG_00064
   enzyme: 6-phospho-beta-glucosidase (EC 3.2.1.86), encoded by bglH (LMRG_02447)
- a DNA containing ring-opened 7-methylguanine + H2O <=> 2,6-diamino-4-hydroxy-5-formamidopyrimidine + DNAn (EC 3.2.2.23; 3.2.2.23-RXN)
   enzyme: Formamidopyrimidine-DNA glycosylase (EC 3.2.2.23), encoded by LMRG_01403
- an alkylated DNA + H2O <=> DNAn + an alkylated nucleobase (EC 3.2.2.21; 3.2.2.21-RXN)
   enzyme: DNA-3-methyladenine glycosylase II (EC 3.2.2.21), encoded by LMRG_02027
- cis-coumarinic acid-β-D-glucoside + H2O <=> coumarinate + β-D-glucose (EC 3.2.1.21; RXN-8036)
   enzyme: Beta-glucosidase, encoded by LMRG_02568
- an α-D-mannoside + H2O <=> α-D-mannose + an organic molecule (EC 3.2.1.24; 3.2.1.24-RXN)
   enzyme: FIG009194: Alpha-mannosidase (EC 3.2.1.24), encoded by LMRG_01164, LMRG_00094, LMRG_01162
- a DNA with alkylated adenine + H2O <=> a DNA containing a purinic site + 3-methyladenine (EC 3.2.2.20; RXN0-5189)
   enzyme: DNA-3-methyladenine glycosylase (EC 3.2.2.20), encoded by LMRG_01327
- a damaged DNA (purine or pyrimidine) <=> an AP (apurinic or apyrimidinic) site created by glycosylic bond cleavage (EC 3.2.2.23; RXN0-2602)
   enzyme: Formamidopyrimidine-DNA glycosylase (EC 3.2.2.23), encoded by LMRG_01403
- a DNA with uracil <=> an AP (apurinic or apyrimidinic) site created by glycosylic bond cleavage + uracil (EC 3.2.2.27; RXN0-2584)
   enzyme: Uracil-DNA glycosylase, family 1, encoded by LMRG_00083, LMRG_00673
